# High-throughput cluster 307
Organism: Saccharomyces cerevisiae S288C
Source: YHTP2008, clusters from affinity purification and mass spectrometry

Subunits:
1. YKU70
2. YKU80

Related known complex: Ku complex